MNXR163225: N-acetyl-alpha-D-glucosaminyl-diphospho-ditrans,octacis-undecaprenol 4-epimerase

Reaction: N-acetyl-alpha-D-galactosaminyl-diphospho-ditrans,octacis-undecaprenol (MNXM1094356) = Undecaprenyl diphospho N-acetyl-glucosamine (MNXM1363753)
Not balanced or not checked.
Compounds:
- N-acetyl-alpha-D-galactosaminyl-diphospho-ditrans,octacis-undecaprenol (MNXM1094356; biggM:udcdpgalnac)
- Undecaprenyl diphospho N-acetyl-glucosamine (MNXM1363753; biggM:unaga), C63H103NO12P2, charge -2, SMILES CC(=O)NC1C(OP(=O)([O-])OP(=O)([O-])OCC=C(C)CCC=C(C)CCC=C(C)CCC=C(C)CCC=C(C)CCC=C(C)CCC=C(C)CCC=C(C)CCC=C(C)CCC=C(C)CCC=C(C)C)OC(CO)C(O)C1O

The same reaction in each source database:
- BiGG UNDPGALNACT (N-acetyl-alpha-D-glucosaminyl-diphospho-ditrans,octacis-undecaprenol 4-epimerase): N-acetyl-alpha-D-galactosaminyl-diphospho-ditrans,octacis-undecaprenol = Undecaprenyl diphospho N-acetyl-glucosamine
